SULT2A1 (Homo sapiens): relations recorded in Comparative Toxicogenomics Database
This database curates links between chemicals and genes. Its gene-to-gene pairs are inferred by rule, often only because both genes are linked to the same chemical, so the cited papers may not show a direct effect.

SULT2A1 catalyses a step that follows the step catalysed by CYP17A1 [PMID 2268288, 8185618, 9536209, 9931027, 10406467, 10623578 and 18 more]; CYP3A4 [PMID 19487251, 20102295]; HSD17B1 [PMID 10623578, 10752640, 14570759, 16054388, 19646966, 20102295 and 4 more]; HSD17B2 [PMID 10623578, 10752640, 14570759, 16054388, 19646966, 20102295 and 4 more]; HSD17B4 [PMID 10623578, 10752640, 14570759, 16054388, 19646966, 20102295 and 4 more]; SLCO1B1 [PMID 16534140, 20102295, 21839837, 31299240, 36473578]; SLCO1B3 [PMID 16534140, 20102295, 21839837, 31299240, 36473578]; SLCO2B1 [PMID 20102295, 24285294]; STS [PMID 1588921, 1606923, 2668275, 6957717, 9799594, 10049998 and 16 more].
SULT2A1 catalyses a step that precedes the step catalysed by CYP3A4 [PMID 19487251, 36473578].
SULT2A1 changes the state of AKR1C1 [PMID 8573067]; AKR1C2 [PMID 8486699, 8573067]; ALB [PMID 19900495]; AR [PMID 15206167]; BID [PMID 19054763]; CASP2 [PMID 19054763]; CASP3 [PMID 19054763]; CASP8 [PMID 19054763]; CASP9 [PMID 19054763]; CYP24A1 [PMID 21917910]; EFNA1 [PMID 21479221, 22529030, 23489211]; EPHA2 [PMID 21479221, 22529030, 23489211]; GPBAR1 [PMID 17963371, 18180267, 20023205, 20624794, 21454404, 23041323 and 1 more]; GSTA1 [PMID 12206662]; HNF4A [PMID 21764778]; HR [PMID 22466564]; INS [PMID 23022524]; KCNMB1 [PMID 22123969]; NCOA1 [PMID 15489543, 21917910, 22466564]; NCOR1 [PMID 22466564]; NCOR2 [PMID 21917910, 22466564]; NR1H4 [PMID 14684751, 15489543, 15821044, 17963371, 18180267, 21291553 and 1 more]; NR1I2 [PMID 15883047, 16054614, 17963371, 21291553, 21311750]; RXRA [PMID 15578590, 15824121, 20153625, 21917910]; RXRB [PMID 11939783].
SULT2A1 changes the state of SULT1E1 [PMID 21764778]; UGT2B7 [PMID 15821044]; VDR [PMID 14525957, 15489543, 15578590, 15824121, 16484501, 17963371 and 14 more].
SULT2A1 controls consumption of (5alpha)-cholestan-3beta-ol [PMID 21839837]; 1-Hydroxypyrene; 17alpha-ethynylestradiol [PMID 10623578, 15483193]; 4-nitrophenol [PMID 10623578]; 4-nonylphenol [PMID 10623578]; 4-octylphenol [PMID 10623578]; N-hydroxy-2-acetamidofluorene [PMID 10752640]; betulin [PMID 30776358]; bisphenol A [PMID 10623578]; chenodeoxycholic acid [PMID 20102295]; cholic acid [PMID 20102295]; dehydroepiandrosterone [PMID 1588921, 2268288, 8185618, 10623578, 10752640, 10854859 and 10 more]; diethylstilbestrol [PMID 10623578]; estrone [PMID 7678732, 7779757, 8185618, 10623578]; glycolithocholic acid [PMID 36473578]; hydroxy steroid [PMID 15635043, 23026138]; lithocholic acid [PMID 20102295, 21839837, 36473578]; midazolam [PMID 33629115]; polychlorobiphenyl [PMID 17112228, 21913674]; taurolithocholic acid [PMID 36473578]; testosterone [PMID 1588921, 7589785, 16399349, 33629115]; ursodeoxycholic acid [PMID 20102295].
SULT2A1 controls expression of ABCB1 [PMID 19746521, 20041327, 20624464, 25542144]; ABCC2 [PMID 14570758]; ABCC3 [PMID 14570758, 22496397]; CD36 [PMID 24755147]; CYP2B6 [PMID 17041008]; CYP2C9 [PMID 16267138]; CYP3A4 [PMID 17041008, 19746521, 21127053, 21524698, 25455453, 25542144 and 3 more]; DHCR24 [PMID 22101211]; FGF19 [PMID 22561792].
SULT2A1 controls production of 6beta-hydroxytestosterone [PMID 33629115]; lithocholic acid.
SULT2A1 has its expression controlled by CES1 [PMID 19249324]; CES2 [PMID 19249324]; NR1H3 [PMID 23352501]; NR1I2; PPARD [PMID 16197558]; PROX1 [PMID 22023334]; RXRA [PMID 15635043, 20110263, 21315811].
SULT2A1 has its state changed by CYP17A1 [PMID 15562394, 15640159, 15666818, 15934942, 16030167, 24059442 and 1 more]; CYP1A2 [PMID 12814970, 23352501]; CYP1B1 [PMID 15479032, 23352501]; HSD17B1 [PMID 16054388, 24059442]; HSD17B2 [PMID 16054388, 24059442]; HSD17B4 [PMID 16054388, 24059442]; SLC22A6 [PMID 21244849, 23352501]; STS [PMID 16054388, 24059442].
SULT2A1 is affected by (+)-artemisinin; (+)-trans-(S)-allethrin [PMID 19249324]; (-)-secoisolariciresinol [PMID 15885729]; (E,E)-germacrone [PMID 23850985]; (S)-naringenin [PMID 25455453]; (Z)-ligustilide [PMID 21524698]; 1,1,1-Trichloro-2-(o-chlorophenyl)-2-(p-chlorophenyl)ethane [PMID 15548381]; 1,2,5,6,9,10-hexabromocyclododecane [PMID 25680588]; 1-Hydroxypyrene; 1-naphthyl isothiocyanate [PMID 27344345]; 17alpha-ethynylestradiol [PMID 28259787]; 17beta-estradiol [PMID 15650019, 20106945]; 17beta-hydroxy-5alpha-androstan-3-one [PMID 32682830]; 2,2',4,4',5,5'-hexachlorobiphenyl [PMID 15885729, 25680588]; 2,2',4,4'-Tetrabromodiphenyl ether [PMID 17324954, 24218150, 25680588]; 2,2',4,4'-tetrachlorobiphenyl [PMID 25680588]; 2,2-diphenylacetic acid 2-(diethylamino)ethyl ester [PMID 25455453]; 2,3',4,4',5-Pentachlorobiphenyl [PMID 15885729, 25680588]; 2,3,7,8-tetrachlorodibenzodioxine [PMID 9566755, 16054898, 18178546, 20106945, 21632981, 22298810 and 4 more]; 2,4'-dichlorobiphenyl [PMID 24508592]; 2,4-dibromophenyl 2,4,6-tribromophenyl ether [PMID 25680588]; 2,5-dichlorobiphenyl [PMID 17112228, 24508592]; 2-(1-naphthalenylmethyl)-3-(2-oxolanyl)propanoic acid 2-(diethylamino)ethyl ester [PMID 25455453]; 2-benzyl-4-chlorophenol [PMID 28728110]; 3,3',5,5'-tetrabromobisphenol A [PMID 25680588].
SULT2A1 is affected by 3,3'-diindolylmethane [PMID 25542144]; 3,5-dichlorobiphenyl [PMID 24508592]; 3,5-xylenol [PMID 27665777]; 3-oxo-5beta-cholanic acid [PMID 15708356]; 4'-epidoxorubicin [PMID 29356861]; 4-bromophenyl 2,4-dibromophenyl ether [PMID 25680588]; 4-chlorobiphenyl [PMID 24508592]; 4-nonylphenol [PMID 16013040, 17483497, 25680588]; 4-octylphenol [PMID 20024649]; 5,7-dihydroxy-4'-methoxyflavone [PMID 25455453, 29933105]; 5-iodo-2'-deoxyuridine [PMID 25455453]; 8-Br-cAMP [PMID 22079614]; 9-cis-retinoic acid [PMID 15982314]; Acetyl tributyl citrate [PMID 21742782]; Aflatoxin G1 [PMID 21641981]; Arsenic [PMID 36861143]; Bensulide [PMID 20143881]; Bisphenol B [PMID 22214767, 30582956, 30951782]; Bromperidol [PMID 25455453]; Butylbenzyl phthalate [PMID 27551952]; Cryptotanshinone [PMID 18805405]; DDE [PMID 25680588]; DDT [PMID 15548381, 25028461, 25680588]; Decamethylcyclopentasiloxane [PMID 25680588]; Docetaxel [PMID 20041327].
SULT2A1 is affected by Enterolactone [PMID 15885729]; Ethalfluralin [PMID 20143881]; GW 4064 [PMID 16946559]; GW 501516 [PMID 16197558]; Ginkgolide A [PMID 19034627]; Glucose [PMID 21682256]; Heliotrine [PMID 26100227]; Hydrastine [PMID 25455453]; Isoetharine [PMID 25455453]; Isradipine [PMID 27732883]; L-ascorbic acid [PMID 17639512]; Maleic hydrazide [PMID 25028461]; Medazepam [PMID 20080160]; Mitotane [PMID 25542188, 31312845]; N,N-diethyl-m-toluamide [PMID 27091632]; N,N-dimethylformamide [PMID 14570759]; N-Nitrosopyrrolidine [PMID 32234424]; O-methyleugenol [PMID 32234424]; Omeprazole [PMID 25680588, 26187274, 27732639]; Oxadiazon [PMID 16565514]; PCB138 [PMID 24812009]; Phenoxybenzamine [PMID 31312845]; Pretilachlor [PMID 16565514]; Resveratrol [PMID 17210444, 21524698, 25455453, 29933105]; Riluzole [PMID 25455453].
SULT2A1 is affected by Senkirkine [PMID 26100227]; Tanshinone I [PMID 18805405]; Tetrachlorobisphenol A [PMID 30951782]; Thiazopyr [PMID 20143881]; Thyroxine [PMID 25455453]; Tributyl citrate [PMID 21742782]; Triptolide [PMID 35678845]; Tris(2-ethylhexyl) phosphate [PMID 24051214]; Verapamil [PMID 25455453]; Vincristine [PMID 20041327]; Vitamin D metabolite [PMID 15885729]; adenine arabinoside [PMID 25455453]; afimoxifene [PMID 15885729]; aflatoxin B1 [PMID 20106945, 21641981, 22100608, 33354967, 33811995]; aflatoxin M1 [PMID 21641981]; alachlor [PMID 16565514]; aldrin [PMID 15548381]; all-trans-4-oxoretinoic acid [PMID 15982314]; all-trans-retinoic acid [PMID 15982314, 25455453]; alpha-hexachlorocyclohexane [PMID 25680588]; alpha-santonin [PMID 25455453]; aminoglutethimide [PMID 21068194]; antalarmin [PMID 16014403]; apazone [PMID 25455453]; apigenin [PMID 25455453].
SULT2A1 is affected by astressin [PMID 16014403]; atazanavir sulfate [PMID 32152650]; beclomethasone [PMID 21068194]; belinostat [PMID 27188386]; benfluralin [PMID 20143881]; benidipine [PMID 27732883]; bensulfuron-methyl [PMID 22206814]; benzo[a]pyrene [PMID 16545412, 27901495, 32234424]; benzoquinones [PMID 24059442]; berberine [PMID 21524698]; bergomottin [PMID 21924250]; beta-carotene [PMID 15949683]; beta-naphthoflavone [PMID 25680588]; bifenthrin [PMID 19249324]; bioresmethrin [PMID 19249324]; bis(2-ethylhexyl) phthalate [PMID 22206814, 23899473, 27551952]; bisphenol A [PMID 15650019, 20024649, 21227907, 22214767, 24214726, 24793377 and 10 more]; budesonide [PMID 25455453]; bupirimate [PMID 16565514, 21924250]; butafenacil [PMID 22206814]; butein [PMID 29933105]; butoconazole [PMID 25455453]; caffeine [PMID 35688186]; camptothecin [PMID 29356861]; captan [PMID 25028461].
SULT2A1 is affected by carbamazepine [PMID 12065438, 17112801, 25680588, 28728110]; carbamazepine-10,11-epoxide [PMID 17112801]; celecoxib [PMID 15483193, 17239972]; cerivastatin [PMID 15802384]; cetylpyridinium [PMID 28728110]; chenodeoxycholic acid [PMID 16946559, 27871908, 32152650, 33819548]; chlordecone [PMID 15548381]; chlorfenvinfos [PMID 25028461]; chlorothalonil [PMID 20143881]; chlorpromazine; chlorpropham [PMID 25028461]; chlorpyrifos [PMID 15548381, 28728110]; cholic acid [PMID 27871908]; cinchocaine [PMID 25455453]; ciprofibrate [PMID 15635043]; cisplatin [PMID 15650019]; clemizole [PMID 31312845]; clobetasol [PMID 25455453]; clomiphene [PMID 25455453]; clorgyline [PMID 25455453]; clotrimazole [PMID 11836020, 12049174, 12065438, 15548381, 16919048, 23899473 and 4 more]; cobalt dichloride [PMID 20105288]; colforsin daropate hydrochloride [PMID 17080404, 22446829, 27732639, 29933105]; copper(II) sulfate [PMID 19549813]; coumestrol [PMID 29933105].
SULT2A1 is affected by curcumin [PMID 17210444]; cyclophosphamide [PMID 20041327]; cyclosporin A [PMID 20106945, 21632981, 25562108, 26198044, 32152650, 32253466 and 1 more]; cyfluthrin [PMID 19249324, 22206814]; cyhalothrin [PMID 19249324, 25028461]; cypermethrin [PMID 15548381, 22206814]; cyprodinil [PMID 25028461, 28728110]; decabromodiphenyl ether [PMID 17324954, 25680588]; dehydroepiandrosterone [PMID 24059442]; deltamethrin [PMID 19249324]; deoxycholic acid [PMID 27871908, 32152650, 33819548]; dexamethasone [PMID 12065438, 21641981, 23439660, 23899473, 27732639]; diazinon [PMID 28728110]; dibutyl phthalate [PMID 15901914, 21227907, 21742782]; diclofenac [PMID 28728110]; dicloxacillin [PMID 25455453]; dicrotophos [PMID 28302478]; dieldrin [PMID 12049174, 12417264, 15548381, 25028461, 25680588]; diethyl phthalate [PMID 21227907]; diflubenzuron [PMID 16565514]; dihydroergotamine [PMID 25455453]; diisobutyl phthalate [PMID 21227907]; diisononyl phthalate [PMID 27551952]; dilazep [PMID 25455453]; dioxygen [PMID 19695866, 33811995].
SULT2A1 is affected by diphenylamine [PMID 25028461]; disopyramide [PMID 25455453]; diuron [PMID 28728110]; doxorubicin [PMID 29356861]; endosulfan [PMID 12417264, 15548381, 25680588, 26159488]; endrin [PMID 15548381]; enilconazole [PMID 16565514, 17438109, 25028461, 29973476]; ethanol [PMID 14570759]; ethion [PMID 25028461]; ethoxyquin [PMID 25455453]; eticlopride(1+) [PMID 25455453]; etidronic acid [PMID 25455453]; etoposide [PMID 25455453]; felodipine [PMID 27732639, 27732883]; fenamiphos [PMID 23611293]; fenarimol [PMID 16565514]; fenbuconazole [PMID 16565514]; fenhexamid [PMID 25028461]; fenitrothion [PMID 25028461]; fenvalerate [PMID 15548381, 19249324, 22206814, 26921727]; fexofenadine [PMID 20869355]; finasteride [PMID 21068194]; fipronil [PMID 16565514, 20143881, 27091632, 28728110]; flame retardant [PMID 18534652, 22446829]; fluconazole [PMID 17438109].
SULT2A1 is affected by fludioxonil [PMID 25028461]; flufenacet [PMID 20143881, 23611293]; flunisolide [PMID 21068194]; flutamide [PMID 20041327, 28728110, 32682830]; fluticasone [PMID 21068194]; fluvastatin [PMID 15802384]; folic acid [PMID 15986412]; fulvestrant [PMID 15885729]; genistein [PMID 23352501, 28728110, 29933105]; ginkgolide B [PMID 19034627]; glimepiride [PMID 25455453]; glycochenodeoxycholic acid [PMID 32152650, 33819548]; glycocholic acid [PMID 32152650, 33819548]; glycodeoxycholic acid [PMID 32152650, 33819548]; glycyrrhizinic acid [PMID 22982774]; guggulsterone [PMID 12705905, 15075359, 29933105]; hesperetin [PMID 25455453]; hexachlorocyclohexane [PMID 9566755, 15548381, 17080404, 25680588]; hycanthone [PMID 25455453]; hydrogen peroxide [PMID 20044591, 34581912]; hydroxyitraconazole [PMID 17438109]; hyperforin [PMID 15856409, 26187274]; ifosfamide [PMID 20041327]; imazamox [PMID 23611293]; imipenem hydrate [PMID 25455453].
SULT2A1 is affected by indoprofen [PMID 25455453]; iprodione [PMID 25028461]; isoliquiritigenin [PMID 29933105]; isopimpinellin [PMID 18692084]; isoproturon [PMID 16565514]; isotretinoin [PMID 15982314, 25455453]; isoxaben [PMID 20143881]; isoxazoles [PMID 26187274]; kaempferol [PMID 19034627, 25455453, 26238175, 29933105]; ketoconazole [PMID 16608920, 16819505, 17438109, 18583127, 20869355, 23525103 and 2 more]; lansoprazole [PMID 25455453]; leflunomide [PMID 25455453, 28988120]; lidocaine [PMID 25455453]; lignan [PMID 15885729]; linuron [PMID 25028461]; lithocholic acid [PMID 22561792, 27871908]; loperamide [PMID 20869355]; lovastatin; medroxyprogesterone acetate [PMID 15650019]; mefenamic acid [PMID 28728110]; megestrol [PMID 21068194]; menaquinone [PMID 22023334]; menaquinone-4 [PMID 31843813]; methidathion [PMID 25028461]; methotrexate [PMID 15986412, 17400583, 24449571].
SULT2A1 is affected by methoxsalen [PMID 17003103, 25455453]; methoxychlor [PMID 15548381, 25680588]; methylmercury chloride [PMID 23179753]; metolachlor [PMID 16565514, 28728110]; metolazone [PMID 25455453]; metyrapone [PMID 16919048]; mevastatin; miconazole [PMID 17438109, 27732639, 28259787]; midazolam [PMID 20080160]; mifepristone [PMID 15456840, 26187274]; mono(2-ethylhexyl) phthalate [PMID 27551952]; monobenzone [PMID 25455453]; monobenzyl phthalate [PMID 27551952]; monocrotaline [PMID 32682830]; mycophenolic acid [PMID 25455453]; nabumetone [PMID 25455453]; nafcillin [PMID 25455453]; napropamide [PMID 20143881, 23611293]; nefazodone [PMID 32152650]; nicardipine [PMID 25455453]; nifedipine; nimodipine [PMID 21068194, 25455453]; ochratoxin A [PMID 26341324]; octamethylcyclotetrasiloxane [PMID 25680588]; okadaic acid [PMID 22206814, 26921727].
SULT2A1 is affected by orlistat [PMID 20599501]; oxiconazole [PMID 17438109]; oxybuprocaine [PMID 25455453]; paclitaxel [PMID 12065438, 15650019, 16819505, 20041327]; paracetamol [PMID 15084756, 26772156, 29067470, 33811995, 33819548]; parathion [PMID 26196221]; parthenolide [PMID 25455453]; pazopanib [PMID 29356861]; penconazole [PMID 25028461]; perfluorobutanesulfonic acid [PMID 35337807]; perfluorobutyric acid [PMID 28115241]; perfluorodecanoic acid [PMID 28115241, 35337807]; perfluorododecanoic acid [PMID 28115241, 35337807]; perfluoroheptanoic acid [PMID 28115241, 35337807]; perfluorohexanesulfonic acid [PMID 35337807]; perfluorohexanoic acid [PMID 28115241, 35337807]; perfluorononanoic acid [PMID 28115241, 32588087, 35337807]; perfluorooctane-1-sulfonic acid [PMID 28115241, 32253466, 35337807]; perfluorooctanesulfonamide [PMID 35337807]; perfluorooctanoic acid [PMID 28115241, 32253466, 35337807]; perfluoroundecanoic acid [PMID 35337807]; permethrin [PMID 16565514, 19249324, 22206814, 31312845]; phenobarbital [PMID 12065438, 15548381, 16857725, 21924250, 23091169, 23899473 and 1 more]; phenytoin [PMID 12065438, 23611293]; phosalone [PMID 25028461].
SULT2A1 is affected by phthalic acid [PMID 15650019, 27551952]; picoxystrobin [PMID 28728110]; pimecrolimus [PMID 29356861]; piperine [PMID 25455453]; pirinixic acid [PMID 15635043]; polychlorobiphenyl [PMID 21913674]; polyphenol [PMID 21682256]; pregnenolone [PMID 15650019]; pregnenolone 16alpha-carbonitrile [PMID 12370413, 14742670, 15456840, 15710363, 16267138, 16819505 and 15 more]; procaine [PMID 25455453]; prochloraz [PMID 16565514]; procymidone [PMID 25028461]; progesterone [PMID 15650019]; propargite [PMID 25028461]; propiconazole [PMID 16565514, 28259787, 28728110, 29420809, 36291160]; propranolol [PMID 28259787]; pyrimethanil [PMID 25028461]; pyrrolizidine alkaloid [PMID 26100227]; quercetin [PMID 17639512, 19034627, 21632981, 26238175, 29933105]; quinolin-8-ol [PMID 21632981]; quinoxyfen [PMID 25028461]; reserpine; rifabutin [PMID 37285043]; rifampicin [PMID 11836020, 12065438, 12417264, 14636322, 15548381, 15802384 and 48 more]; rifaximin [PMID 27506419, 30408883].
SULT2A1 is affected by secobarbital [PMID 21068194]; sedaxane [PMID 29244179]; simvastatin [PMID 15802384]; sodium arsenite [PMID 15833926, 17451858, 29301061]; sulconazole [PMID 31312845]; sulfamethazine [PMID 12065438]; sulfinpyrazone [PMID 12065438]; sulfluramid [PMID 35337807]; sulforaphane [PMID 29933105]; tamoxifen [PMID 19812351, 20041327]; tartrazine [PMID 33819548]; tebuconazole [PMID 28728110, 29420809, 36291160]; terbutylazine [PMID 28728110]; tetramethrin [PMID 19249324]; thiabendazole [PMID 25455453]; tiaprofenic acid [PMID 25455453]; tiratricol [PMID 25455453]; tolylfluanid [PMID 25028461]; topiramate [PMID 14636322]; toxaphene [PMID 16565514, 25680588]; triadimefon [PMID 25028461]; tributyl phosphate [PMID 24051214, 26778350]; triclosan [PMID 15885729, 23899473, 26921727, 28728110, 33819548, 34681664]; trifluridine [PMID 25455453]; trimethobenzamide [PMID 25455453].
SULT2A1 is affected by triphenyl phosphate [PMID 22446829, 24051214, 26778350, 28728110]; tris(2-butoxyethyl) phosphate [PMID 22446829, 24051214, 26778350]; tris(2-chloroethyl) phosphate [PMID 22446829]; troglitazone; tryptamine [PMID 33002526]; tryptophol [PMID 33002526]; urethane [PMID 28818685]; valproic acid [PMID 29501571]; vincaleukoblastine [PMID 20041327]; vinclozolin [PMID 25680588]; zearalenone [PMID 15569515].
SULT2A1 is in a complex with NR1H3.